# CYP11A1 homotetramer

Organism: Homo sapiens
Source: CORUM
Cell line: in vitro
Purification: affinity chromatography technology; molecular sieving; ion exchange chromatography
Reference: PMID 37802575

Cytochrome P450 11A1 catalyzes the side-chain hydroxylation and cleavage of cholesterol to pregnenolone, the precursor of most steroid hormones.

Subunits (1):
- CYP11A1 (cytochrome P450 family 11 subfamily A member 1): Cholesterol side-chain cleavage enzyme, mitochondrial; 4 copies

Functions: cholesterol metabolic process; mitochondrial membrane
Drugs: Using quantitative PCR with samples from the adrenocortical carcinoma cell line NCI-H295R, it was shown that mitotane decreases mRNA levels of CYP11A1 (PMID: 23254310).
